Source: MetaCyc pathway diagram

Processes:
1. 4-toluenesulfonate + O2 + NADH => NAD+ + 4-methylcatechol + sulfite
   catalysed by: 2ASDOS (orthanilate dioxygenase system, reductase component, orthanilate dioxygenase system, oxygenase component); benzenesulfonate dioxygenase system / 4-toluenesulfonate dioxygenase system (benzenesulfonate dioxygenase system, oxygenase component, benzenesulfonate dioxygenase system, reductase component)

This is the pathway 4-toluenesulfonate degradation II

Identifier: PWY-5165
